A compound

## Properties
Formula: C14H25O2SR

## Reactions
(3R)-3-Hydroxytetradecanoyl-[acyl-carrier protein] + NADP+ <=> this compound + NADPH + H+ (R04566, EC 1.1.1.100, 2.3.1.85)
Dodecanoyl-[acyl-carrier protein] + Malonyl-[acyl-carrier protein] <=> this compound + CO2 + Acyl-carrier protein (R04726, EC 2.3.1.179, 2.3.1.41)
Lauroyl-CoA + Malonyl-[acyl-carrier protein] <=> this compound + CoA + CO2 (R12735, EC 2.3.1.301)

## Pathways
Fatty acid biosynthesis (map00061)
Metabolic pathways (map01100)
Fatty acid metabolism (map01212)

## Modules
Fatty acid biosynthesis, elongation (M00083)

## Classification
Lipids > FA  Fatty acyls > FA07 Fatty esters > FA0706 Fatty acyl ACPs

This compound is 3-Oxotetradecanoyl-[acp].
KEGG compound C05759
Also called: 3-Oxotetradecanoyl-[acyl-carrier protein]

## Comment
Generic compound in reaction hierarchy

## Cross-references
PubChem: 8054
LIPIDMAPS: LMFA07060017
